A compound

Properties:
* Formula: C7H9N
* Exact mass: 107.0735
* Mol weight: 107.15

Reactions:
* N-Benzylformamide + H2O <=> Formate + this compound (R07303, EC 3.5.1.91)

Pathways:
* Glucosinolate biosynthesis (map00966)
* Biosynthesis of secondary metabolites (map01110)

The compound described above: Benzylamine
KEGG compound C15562
Also called: Benzenemethanamine

Cross-references:
* CAS: 100-46-9
* PubChem: 17396554
* ChEBI: 40538
* KNApSAcK: C00043309
* PDB-CCD: ABN[PDBj] UFZ[PDBj]
* J-GLOBAL: J4.008H
